EC 2.1.1.166: 23S rRNA (uridine(2552)-2'-O)-methyltransferase

Reaction catalysed:
- uridine(2552) in 23S rRNA + S-adenosyl-L-methionine = 2'-O-methyluridine(2552) in 23S rRNA + S-adenosyl-L-homocysteine + H(+)
Other names: FTSJ; Um(2552) 23S ribosomal RNA methyltransferase; Um2552 methyltransferase
Comments:
- The enzyme catalyzes the 2'-O-methylation of the universally conserved U2552 in the A loop of 23S rRNA.
Class: Transferases (EC 2.-.-.-) > Transferring one-carbon groups (EC 2.1.-.-) > Methyltransferases (EC 2.1.1.-)
Rhea reactions: uridine(2552) in 23S rRNA + S-adenosyl-L-methionine = 2'-O-methyluridine(2552) in 23S rRNA + S-adenosyl-L-homocysteine + H(+) (RHEA:42720)
Cofactors recorded on its proteins: Mg(2+) (1)

Swiss-Prot proteins (407 in 407 organisms):
- Acidiphilium cryptum (strain JF-5): rlmE (A5G029)
- Acidithiobacillus ferrooxidans (strain ATCC 23270 / DSM 14882 / CIP 104768 / NCIMB 8455) (Ferrobacillus ferrooxidans (strain ATCC 23270)): rlmE (B7J8G6)
- Acidithiobacillus ferrooxidans (strain ATCC 53993 / BNL-5-31) (Leptospirillum ferrooxidans (ATCC 53993)): rlmE (B5ENR5)
- Acidovorax sp. (strain JS42): rlmE (A1W8H0)
- Acinetobacter baumannii (strain AB0057): rlmE (B7I636)
- Acinetobacter baumannii (strain AB307-0294): rlmE (B7GY18)
- Acinetobacter baumannii (strain ACICU): rlmE (B2HXD3)
- Acinetobacter baumannii (strain ATCC 17978 / DSM 105126 / CIP 53.77 / LMG 1025 / NCDC KC755 / 5377): rlmE (A3M851)
- Acinetobacter baumannii (strain AYE): rlmE (B0VEE9)
- Acinetobacter baumannii (strain SDF): rlmE (B0VSM4)
- Acinetobacter baylyi (strain ATCC 33305 / BD413 / ADP1): rlmE (Q6F8N1)
- Actinobacillus pleuropneumoniae serotype 3 (strain JL03): rlmE (B0BUF3)
- Actinobacillus pleuropneumoniae serotype 5b (strain L20): rlmE (A3MZW0)
- Actinobacillus pleuropneumoniae serotype 7 (strain AP76): rlmE (B3H123)
- Actinobacillus succinogenes (strain ATCC 55618 / DSM 22257 / CCUG 43843 / 130Z): rlmE (A6VPC2)
- Aeromonas hydrophila subsp. hydrophila (strain ATCC 7966 / DSM 30187 / BCRC 13018 / CCUG 14551 / JCM 1027 / KCTC 2358 / NCIMB 9240 / NCTC 8049): rlmE (A0KNF1)
- Aeromonas salmonicida (strain A449): rlmE (A4SJQ7)
- Afipia carboxidovorans (strain ATCC 49405 / DSM 1227 / KCTC 32145 / OM5) (Oligotropha carboxidovorans): rlmE (B6JHM9)
- Agrobacterium fabrum (strain C58 / ATCC 33970) (Agrobacterium tumefaciens (strain C58)): rlmE (Q8UHR0)
- Albidiferax ferrireducens (strain ATCC BAA-621 / DSM 15236 / T118) (Rhodoferax ferrireducens): rlmE (Q21WW8)
- Alcanivorax borkumensis (strain ATCC 700651 / DSM 11573 / NCIMB 13689 / SK2): rlmE (Q0VSS9)
- Aliivibrio fischeri (strain ATCC 700601 / ES114) (Vibrio fischeri): rlmE (Q5E7M3)
- Aliivibrio fischeri (strain MJ11) (Vibrio fischeri): rlmE (B5FA72)
- Aliivibrio salmonicida (strain LFI1238) (Vibrio salmonicida (strain LFI1238)): rlmE (B6END5)
- Alkalilimnicola ehrlichii (strain ATCC BAA-1101 / DSM 17681 / MLHE-1): rlmE (Q0A769)
- Anaeromyxobacter dehalogenans (strain 2CP-C): rlmE (Q2IPT3)
- Anaeromyxobacter sp. (strain Fw109-5): rlmE (A7H9A5)
- Anaplasma marginale (strain Florida): rlmE (B9KIP4)
- Anaplasma marginale (strain St. Maries): rlmE (Q5PAN0)
- Anaplasma phagocytophilum (strain HZ): rlmE (Q2GKK2)
- Archaeoglobus fulgidus (strain ATCC 49558 / DSM 4304 / JCM 9628 / NBRC 100126 / VC-16): rlmE (O28228)
- Aromatoleum aromaticum (strain DSM 19018 / LMG 30748 / EbN1) (Azoarcus sp. (strain EbN1)): rlmE (Q5P1G0)
- Azoarcus olearius: rlmE (A1K598)
- Azorhizobium caulinodans (strain ATCC 43989 / DSM 5975 / JCM 20966 / LMG 6465 / NBRC 14845 / NCIMB 13405 / ORS 571): rlmE (A8II77)
- Azotobacter vinelandii (strain DJ / ATCC BAA-1303): rlmE (C1DFL6)
- Bartonella bacilliformis (strain ATCC 35685 / KC583 / Herrer 020/F12,63): rlmE (A1URN3)
- Bartonella henselae (strain ATCC 49882 / DSM 28221 / CCUG 30454 / Houston 1) (Rochalimaea henselae): rlmE (Q6G4Z3)
- Bartonella quintana (strain Toulouse) (Rochalimaea quintana): rlmE (Q6G0S9)
- Bartonella tribocorum (strain DSM 28219 / CCUG 45778 / CIP 105476 / IBS 506): rlmE (A9IMA1)
- Baumannia cicadellinicola subsp. Homalodisca coagulata: rlmE (Q1LSK2)
- Bdellovibrio bacteriovorus (strain ATCC 15356 / DSM 50701 / NCIMB 9529 / HD100): rlmE (Q6MN40)
- Blochmanniella floridana: rlmE (Q7VQM8)
- Blochmanniella pennsylvanica (strain BPEN): rlmE (Q493U3)
- Bordetella avium (strain 197N): rlmE (Q2KVR5)
- Bordetella bronchiseptica (strain ATCC BAA-588 / NCTC 13252 / RB50) (Alcaligenes bronchisepticus): rlmE (Q7WMD3)
- Bordetella parapertussis (strain 12822 / ATCC BAA-587 / NCTC 13253): rlmE (Q7W8R6)
- Bordetella pertussis (strain Tohama I / ATCC BAA-589 / NCTC 13251): rlmE (Q7VZ56)
- Bordetella petrii (strain ATCC BAA-461 / DSM 12804 / CCUG 43448 / CIP 107267 / Se-1111R): rlmE (A9HYV0)
- Borrelia duttonii (strain Ly): rlmE (B5RLD9)
- Borrelia garinii subsp. bavariensis (strain ATCC BAA-2496 / DSM 23469 / PBi) (Borreliella bavariensis): rlmE (Q661V2)
- Borrelia recurrentis (strain A1): rlmE (B5RRD2)
- Borreliella afzelii (strain PKo) (Borrelia afzelii): rlmE (Q0SNJ8)
- Borreliella burgdorferi (strain ATCC 35210 / DSM 4680 / CIP 102532 / B31) (Borrelia burgdorferi): rlmE (O51293)
- Borreliella burgdorferi (strain ZS7) (Borrelia burgdorferi): rlmE (B7J1P0)
- Brachyspira hyodysenteriae (strain ATCC 49526 / WA1): rlmE (C0QX75)
- Bradyrhizobium diazoefficiens (strain JCM 10833 / BCRC 13528 / IAM 13628 / NBRC 14792 / USDA 110): rlmE (Q89N72)
- Bradyrhizobium sp. (strain BTAi1 / ATCC BAA-1182): rlmE (A5EHP2)
- Bradyrhizobium sp. (strain ORS 278): rlmE (A4YSS3)
- Brucella abortus (strain 2308): rlmE (Q2YKU4)
- Brucella abortus (strain S19): rlmE (B2SAY0)
- Brucella abortus biovar 1 (strain 9-941): rlmE (Q578H4)
- Brucella anthropi (strain ATCC 49188 / DSM 6882 / CCUG 24695 / JCM 21032 / LMG 3331 / NBRC 15819 / NCTC 12168 / Alc 37) (Ochrobactrum anthropi): rlmE (A6X5L4)
- Brucella canis (strain ATCC 23365 / NCTC 10854 / RM-666): rlmE (A9MBW8)
- Brucella melitensis biotype 1 (strain ATCC 23456 / CCUG 17765 / NCTC 10094 / 16M): rlmE (Q8YCD5)
- Brucella melitensis biotype 2 (strain ATCC 23457): rlmE (C0RLJ5)
- Brucella ovis (strain ATCC 25840 / 63/290 / NCTC 10512): rlmE (A5VUZ8)
- Brucella suis (strain ATCC 23445 / NCTC 10510): rlmE (A9WYY2)
- Brucella suis biovar 1 (strain 1330): rlmE (Q8FVY1)
- Buchnera aphidicola subsp. Acyrthosiphon pisum (strain APS) (Acyrthosiphon pisum symbiotic bacterium): rlmE (P57463)
- Buchnera aphidicola subsp. Baizongia pistaciae (strain Bp): rlmE (Q89AF1)
- Buchnera aphidicola subsp. Cinara cedri (strain Cc): rlmE (Q057J5)
- Buchnera aphidicola subsp. Schizaphis graminum (strain Sg): rlmE (Q8K9G7)
- Burkholderia ambifaria (strain ATCC BAA-244 / DSM 16087 / CCUG 44356 / LMG 19182 / AMMD) (Burkholderia cepacia (strain AMMD)): rlmE (Q0BGJ2)
- Burkholderia ambifaria (strain MC40-6): rlmE (B1YMW2)
- Burkholderia cenocepacia (strain ATCC BAA-245 / DSM 16553 / LMG 16656 / NCTC 13227 / J2315 / CF5610) (Burkholderia cepacia (strain J2315)): rlmE (B4E5F3)
- Burkholderia cenocepacia (strain HI2424): rlmE (A0K6C1)
- Burkholderia lata (strain ATCC 17760 / DSM 23089 / LMG 22485 / NCIMB 9086 / R18194 / 383): rlmE (Q39HN2)
- Burkholderia mallei (strain ATCC 23344): rlmE (Q62L80)
- Burkholderia mallei (strain NCTC 10229): rlmE (A2S3Q7)
- Burkholderia mallei (strain NCTC 10247): rlmE (A3MIQ3)
- Burkholderia mallei (strain SAVP1): rlmE (A1V319)
- Burkholderia multivorans (strain ATCC 17616 / 249): rlmE (A9ACL8)
- Burkholderia orbicola (strain AU 1054): rlmE (Q1BXD0)
- Burkholderia orbicola (strain MC0-3): rlmE (B1JZE9)
- Burkholderia pseudomallei (strain 1106a): rlmE (A3NTW3)
- Burkholderia pseudomallei (strain 1710b): rlmE (Q3JTT5)
- Burkholderia pseudomallei (strain 668): rlmE (A3N853)
- Burkholderia pseudomallei (strain K96243): rlmE (Q63V86)
- Burkholderia thailandensis (strain ATCC 700388 / DSM 13276 / CCUG 48851 / CIP 106301 / E264): rlmE (Q2SUW0)
- Burkholderia vietnamiensis (strain G4 / LMG 22486) (Burkholderia cepacia (strain R1808)): rlmE (A4JDA6)
- Caulobacter sp. (strain K31): rlmE (B0T8J6)
- Caulobacter vibrioides (strain ATCC 19089 / CIP 103742 / CB 15) (Caulobacter crescentus): rlmE (Q9A7V4)
- Cellvibrio japonicus (strain Ueda107) (Pseudomonas fluorescens subsp. cellulosa): rlmE (B3PLQ4)
- Cenarchaeum symbiosum (strain A): rlmE (A0RV28)
- Cereibacter sphaeroides (strain ATCC 17023 / DSM 158 / JCM 6121 / CCUG 31486 / LMG 2827 / NBRC 12203 / NCIMB 8253 / ATH 2.4.1.) (Rhodobacter sphaeroides): rlmE (Q3J2Q5)
- Cereibacter sphaeroides (strain ATCC 17029 / ATH 2.4.9) (Rhodobacter sphaeroides): rlmE (A3PJK8)
- Chelativorans sp. (strain BNC1): rlmE (Q11L51)
- Chromobacterium violaceum (strain ATCC 12472 / DSM 30191 / JCM 1249 / CCUG 213 / NBRC 12614 / NCIMB 9131 / NCTC 9757 / MK): rlmE (Q7NRI3)
- Chromohalobacter israelensis (strain ATCC BAA-138 / DSM 3043 / CIP 106854 / NCIMB 13768 / 1H11) (Chromohalobacter salexigens): rlmE (Q1QSY2)
- Citrobacter koseri (strain ATCC BAA-895 / CDC 4225-83 / SGSC4696): rlmE (A8AQ68)
- Colwellia psychrerythraea (strain 34H / ATCC BAA-681) (Vibrio psychroerythus): rlmE (Q47YJ3)
- Coxiella burnetii (strain CbuG_Q212) (Coxiella burnetii (strain Q212)): rlmE (B6IZD5)
- Coxiella burnetii (strain CbuK_Q154) (Coxiella burnetii (strain Q154)): rlmE (B6J802)
- Coxiella burnetii (strain Dugway 5J108-111): rlmE (A9KGE6)
- Coxiella burnetii (strain RSA 331 / Henzerling II): rlmE (A9N8M5)
- Coxiella burnetii (strain RSA 493 / Nine Mile phase I): rlmE (Q83BY4)
- Cronobacter sakazakii (strain ATCC BAA-894) (Enterobacter sakazakii): rlmE (A7MIM8)
- Cupriavidus metallidurans (strain ATCC 43123 / DSM 2839 / NBRC 102507 / CH34) (Ralstonia metallidurans): rlmE (Q1LLA8)
- Cupriavidus necator (strain ATCC 17699 / DSM 428 / KCTC 22496 / NCIMB 10442 / H16 / Stanier 337) (Ralstonia eutropha): rlmE (Q0K8Y4)
- Cupriavidus pinatubonensis (strain JMP 134 / LMG 1197) (Cupriavidus necator (strain JMP 134)): rlmE (Q46Z98)
- Cupriavidus taiwanensis (strain DSM 17343 / BCRC 17206 / CCUG 44338 / CIP 107171 / LMG 19424 / R1) (Ralstonia taiwanensis (strain LMG 19424)): rlmE (B3R1S2)
- Dechloromonas aromatica (strain RCB): rlmE (Q47HI2)
- Delftia acidovorans (strain DSM 14801 / SPH-1): rlmE (A9BML0)
- Desulfatibacillum aliphaticivorans: rlmE (B8FL12)
- Desulforapulum autotrophicum (strain ATCC 43914 / DSM 3382 / VKM B-1955 / HRM2) (Desulfobacterium autotrophicum): rlmE (C0QGP2)
- Desulfosudis oleivorans (strain DSM 6200 / JCM 39069 / Hxd3) (Desulfococcus oleovorans): rlmE (A8ZT18)
- Desulfotalea psychrophila (strain LSv54 / DSM 12343): rlmE (Q6AJ42)
- Dichelobacter nodosus (strain VCS1703A): rlmE (A5EXB6)
- Ectopseudomonas mendocina (strain ymp) (Pseudomonas mendocina): rlmE (A4XYE8)
- Edwardsiella ictaluri (strain 93-146): rlmE (C5BFB0)
- Ehrlichia canis (strain Jake): rlmE (Q3YRW8)
- Ehrlichia chaffeensis (strain ATCC CRL-10679 / Arkansas): rlmE (Q2GGT6)
- Ehrlichia ruminantium (strain Gardel): rlmE (Q5FH15)
- Ehrlichia ruminantium (strain Welgevonden): rlmE (Q5FEH6)
- Ehrlichia sennetsu (strain ATCC VR-367 / Miyayama) (Neorickettsia sennetsu): rlmE (Q2GDL7)
- Enterobacter sp. (strain 638): rlmE (A4WEZ0)
- Erwinia tasmaniensis (strain DSM 17950 / CFBP 7177 / CIP 109463 / NCPPB 4357 / Et1/99): rlmE (B2VGT0)
- Erythrobacter litoralis (strain HTCC2594): rlmE (Q2N843)
- Escherichia coli (strain 55989 / EAEC): rlmE (B7LHP2)
- Escherichia coli (strain ATCC 8739 / DSM 1576 / NBRC 3972 / NCIMB 8545 / WDCM 00012 / Crooks): rlmE (B1IQU4)
- Escherichia coli (strain K12 / DH10B): rlmE (B1XGY9)
- Escherichia coli (strain K12 / MC4100 / BW2952): rlmE (C4ZSR8)
- Escherichia coli (strain K12): rlmE (P0C0R7)
- Escherichia coli (strain SE11): rlmE (B6I1Q2)
- Escherichia coli (strain SMS-3-5 / SECEC): rlmE (B1LFS9)
- Escherichia coli (strain UTI89 / UPEC): rlmE (Q1R6F9)
- Escherichia coli O127:H6 (strain E2348/69 / EPEC): rlmE (B7UJ72)
- Escherichia coli O139:H28 (strain E24377A / ETEC): rlmE (A7ZS75)
- Escherichia coli O157:H7: rlmE (P0C0R8)
- Escherichia coli O157:H7 (strain EC4115 / EHEC): rlmE (B5YS68)
- Escherichia coli O17:K52:H18 (strain UMN026 / ExPEC): rlmE (B7NDG3)
- Escherichia coli O1:K1 / APEC: rlmE (A1AG82)
- Escherichia coli O45:K1 (strain S88 / ExPEC): rlmE (B7MBU8)
- Escherichia coli O6:H1 (strain CFT073 / ATCC 700928 / UPEC): rlmE (P0C0R9)
- Escherichia coli O6:K15:H31 (strain 536 / UPEC): rlmE (Q0TCT1)
- Escherichia coli O7:K1 (strain IAI39 / ExPEC): rlmE (B7NKP6)
- Escherichia coli O8 (strain IAI1): rlmE (B7M085)
- Escherichia coli O81 (strain ED1a): rlmE (B7N363)
- Escherichia coli O9:H4 (strain HS): rlmE (A8A4Z3)
- Escherichia fergusonii (strain ATCC 35469 / DSM 13698 / CCUG 18766 / IAM 14443 / JCM 21226 / LMG 7866 / NBRC 102419 / NCTC 12128 / CDC 0568-73): rlmE (B7LR46)
- Francisella philomiragia subsp. philomiragia (strain ATCC 25017 / CCUG 19701 / FSC 153 / O#319-036): rlmE (B0TZQ8)
- Francisella tularensis subsp. holarctica (strain FTNF002-00 / FTA): rlmE (A7NAC9)
- Francisella tularensis subsp. holarctica (strain LVS): rlmE (Q2A4Z7)
- Francisella tularensis subsp. holarctica (strain OSU18): rlmE (Q0BNB8)
- Francisella tularensis subsp. mediasiatica (strain FSC147): rlmE (B2SF85)
- Francisella tularensis subsp. novicida (strain ATCC 15482 / CCUG 33449 / U112): rlmE (A0Q526)
- Francisella tularensis subsp. tularensis (strain FSC 198): rlmE (Q14HT5)
- Francisella tularensis subsp. tularensis (strain SCHU S4 / Schu 4): rlmE (Q5NGD3)
- Francisella tularensis subsp. tularensis (strain WY96-3418): rlmE (A4IYP4)
- Gillisella ampelina (strain ATCC BAA-846 / DSM 112012 / S4) (Agrobacterium vitis): rlmE (B9JSD2)
- Glaesserella parasuis serovar 5 (strain SH0165) (Haemophilus parasuis): rlmE (B8F4C0)
- Gluconobacter oxydans (strain 621H) (Gluconobacter suboxydans): rlmE (Q5FNQ1)
- Granulibacter bethesdensis (strain ATCC BAA-1260 / CGDNIH1): rlmE (Q0BT08)
- Haemophilus ducreyi (strain 35000HP / ATCC 700724): rlmE (Q7VLF2)
- Haemophilus influenzae (strain 86-028NP): rlmE (Q4QKJ2)
- Haemophilus influenzae (strain ATCC 51907 / DSM 11121 / KW20 / Rd): rlmE (P45162)
- Hahella chejuensis (strain KCTC 2396): rlmE (Q2SMM1)
- Haloarcula marismortui (strain ATCC 43049 / DSM 3752 / JCM 8966 / VKM B-1809) (Halobacterium marismortui): rlmE (Q5UYP9)
- Halobacterium salinarum (strain ATCC 29341 / DSM 671 / R1): rlmE (B0R7G3)
- Halobacterium salinarum (strain ATCC 700922 / JCM 11081 / NRC-1) (Halobacterium halobium): rlmE (Q9HN40)
- Haloquadratum walsbyi (strain DSM 16790 / HBSQ001): rlmE (Q18E61)
- Halorhodospira halophila (strain DSM 244 / SL1) (Ectothiorhodospira halophila (strain DSM 244 / SL1)): rlmE (A1WXX3)
- Halorubrum lacusprofundi (strain ATCC 49239 / DSM 5036 / JCM 8891 / ACAM 34): rlmE (B9LSX2)
- Hamiltonella defensa subsp. Acyrthosiphon pisum (strain 5AT): rlmE (C4K7K8)
- Herminiimonas arsenicoxydans: rlmE (A4G4B0)
- Histophilus somni (strain 129Pt) (Haemophilus somnus): rlmE (Q0I2R1)
- Hydrogenovibrio crunogenus (strain DSM 25203 / XCL-2) (Thiomicrospira crunogena): rlmE (Q31HG6)
- Hyphomonas neptunium (strain ATCC 15444): rlmE (Q0C187)
- Idiomarina loihiensis (strain ATCC BAA-735 / DSM 15497 / L2-TR): rlmE (Q5QXK8)
- Jannaschia sp. (strain CCS1): rlmE (Q28QW4)
- Janthinobacterium sp. (strain Marseille) (Minibacterium massiliensis): rlmE (A6T081)
- Klebsiella pneumoniae subsp. pneumoniae (strain ATCC 700721 / MGH 78578): rlmE (A6TEJ8)
- Klebsiella variicola (strain 342) (Klebsiella pneumoniae): rlmE (B5XSW2)
- Lawsonia intracellularis (strain PHE/MN1-00): rlmE (Q1MRQ0)
- Legionella pneumophila (strain Corby): rlmE (A5IHX0)
- Legionella pneumophila (strain Lens): rlmE (Q5WT13)
- Legionella pneumophila (strain Paris): rlmE (Q5X1A0)
- Legionella pneumophila subsp. pneumophila (strain Philadelphia 1 / ATCC 33152 / DSM 7513): rlmE (Q5ZRT1)
- Leptothrix cholodnii (strain ATCC 51168 / LMG 8142 / SP-6) (Leptothrix discophora (strain SP-6)): rlmE (B1XXG3)
- Magnetococcus marinus (strain ATCC BAA-1437 / JCM 17883 / MC-1): rlmE (A0LC14)
- Mannheimia succiniciproducens (strain KCTC 0769BP / MBEL55E): rlmE (Q65TZ0)
- Maricaulis maris (strain MCS10) (Caulobacter maris): rlmE (Q0AQH3)
- Maridesulfovibrio salexigens (strain ATCC 14822 / DSM 2638 / NCIMB 8403 / VKM B-1763) (Desulfovibrio salexigens): rlmE (C6C068)
- Marinobacter nauticus (strain ATCC 700491 / DSM 11845 / VT8) (Marinobacter aquaeolei): rlmE (A1TXM4)
- Mesorhizobium japonicum (strain LMG 29417 / CECT 9101 / MAFF 303099) (Mesorhizobium loti (strain MAFF 303099)): rlmE (Q983F8)
- Methanobrevibacter smithii (strain ATCC 35061 / DSM 861 / OCM 144 / PS): rlmE (A5UKI5)
- Methanocaldococcus jannaschii (strain ATCC 43067 / DSM 2661 / JAL-1 / JCM 10045 / NBRC 100440) (Methanococcus jannaschii): rlmE (Q58771)
- Methanocella arvoryzae (strain DSM 22066 / NBRC 105507 / MRE50): rlmE (Q0W1F9)
- Methanococcoides burtonii (strain DSM 6242 / NBRC 107633 / OCM 468 / ACE-M): rlmE (Q12WR3)
- Methanococcus aeolicus (strain ATCC BAA-1280 / DSM 17508 / OCM 812 / Nankai-3): rlmE (A6UUK5)
- Methanococcus maripaludis (strain C5 / ATCC BAA-1333): rlmE (A4FYM2)
- Methanococcus maripaludis (strain C6 / ATCC BAA-1332): rlmE (A9A6B9)
- Methanococcus maripaludis (strain C7 / ATCC BAA-1331): rlmE (A6VJR0)
- Methanococcus maripaludis (strain DSM 14266 / JCM 13030 / NBRC 101832 / S2 / LL): rlmE (Q6LZL8)
- Methanococcus vannielii (strain ATCC 35089 / DSM 1224 / JCM 13029 / OCM 148 / SB): rlmE (A6USA0)
- Methanocorpusculum labreanum (strain ATCC 43576 / DSM 4855 / Z): rlmE (A2SSW7)
- Methanoculleus marisnigri (strain ATCC 35101 / DSM 1498 / JR1): rlmE (A3CVJ3)
- Methanoregula boonei (strain DSM 21154 / JCM 14090 / 6A8): rlmE (A7I848)
- Methanosarcina acetivorans (strain ATCC 35395 / DSM 2834 / JCM 12185 / C2A): rlmE (Q8TR92)
- Methanosarcina barkeri (strain Fusaro / DSM 804): rlmE (Q466Q1)
- Methanosarcina mazei (strain ATCC BAA-159 / DSM 3647 / Goe1 / Go1 / JCM 11833 / OCM 88) (Methanosarcina frisia): rlmE (Q8PUP4)
- Methanosphaera stadtmanae (strain ATCC 43021 / DSM 3091 / JCM 11832 / MCB-3): rlmE (Q2NHD6)
- Methanosphaerula palustris (strain ATCC BAA-1556 / DSM 19958 / E1-9c): rlmE (B8GG79)
- Methanospirillum hungatei JF-1 (strain ATCC 27890 / DSM 864 / NBRC 100397 / JF-1): rlmE (Q2FNX6)
- Methanothermobacter thermautotrophicus (strain ATCC 29096 / DSM 1053 / JCM 10044 / NBRC 100330 / Delta H) (Methanobacterium thermoautotrophicum): rlmE (O27801)
- Methanothrix thermoacetophila (strain DSM 6194 / JCM 14653 / NBRC 101360 / PT) (Methanosaeta thermophila): rlmE (A0B8A1)
- Methylibium petroleiphilum (strain ATCC BAA-1232 / LMG 22953 / PM1): rlmE (A2SF90)
- Methylobacillus flagellatus (strain ATCC 51484 / DSM 6875 / VKM B-1610 / KT): rlmE (Q1H387)
- Methylococcus capsulatus (strain ATCC 33009 / NCIMB 11132 / Bath): rlmE (Q607B2)
- Myxococcus xanthus (strain DK1622): rlmE (Q1D841)
- Natronomonas pharaonis (strain ATCC 35678 / DSM 2160 / CIP 103997 / JCM 8858 / NBRC 14720 / NCIMB 2260 / Gabara) (Halobacterium pharaonis): rlmE (Q3IT24)
- Neisseria gonorrhoeae (strain ATCC 700825 / FA 1090): rlmE (Q5F9L0)
- Neisseria gonorrhoeae (strain NCCP11945): rlmE (B4RK82)
- Neisseria meningitidis serogroup A / serotype 4A (strain DSM 15465 / Z2491): rlmE (Q9JQX5)
- Neisseria meningitidis serogroup B (strain ATCC BAA-335 / MC58): rlmE (Q7DDL2)
- Neisseria meningitidis serogroup C (strain 053442): rlmE (A9M3N1)
- Neisseria meningitidis serogroup C / serotype 2a (strain ATCC 700532 / DSM 15464 / FAM18): rlmE (A1KT57)
- Nitratidesulfovibrio vulgaris (strain ATCC 29579 / DSM 644 / CCUG 34227 / NCIMB 8303 / VKM B-1760 / Hildenborough) (Desulfovibrio vulgaris): rlmE (Q729T9)
- Nitratidesulfovibrio vulgaris (strain DP4) (Desulfovibrio vulgaris): rlmE (A1VC40)
- Nitratidesulfovibrio vulgaris (strain DSM 19637 / Miyazaki F) (Desulfovibrio vulgaris): rlmE (B8DNJ4)
- Nitrobacter hamburgensis (strain DSM 10229 / NCIMB 13809 / X14): rlmE (Q1QKB6)
- Nitrobacter winogradskyi (strain ATCC 25391 / DSM 10237 / CIP 104748 / NCIMB 11846 / Nb-255): rlmE (Q3SQN7)
- Nitrosococcus oceani (strain ATCC 19707 / BCRC 17464 / JCM 30415 / NCIMB 11848 / C-107): rlmE (Q3J823)
- Nitrosomonas europaea (strain ATCC 19718 / CIP 103999 / KCTC 2705 / NBRC 14298): rlmE (Q820A2)
- Nitrosomonas eutropha (strain DSM 101675 / C91 / Nm57): rlmE (Q0AHC6)
- Nitrosopumilus maritimus (strain SCM1): rlmE (A9A3M9)
- Nitrosospira multiformis (strain ATCC 25196 / NCIMB 11849 / C 71): rlmE (Q2YBT1)
- Novosphingobium aromaticivorans (strain ATCC 700278 / DSM 12444 / CCUG 56034 / CIP 105152 / NBRC 16084 / F199): rlmE (Q2GB53)
- Oleidesulfovibrio alaskensis (strain ATCC BAA-1058 / DSM 17464 / G20) (Desulfovibrio alaskensis): rlmE (Q30YX3)
- Paraburkholderia phymatum (strain DSM 17167 / CIP 108236 / LMG 21445 / STM815) (Burkholderia phymatum): rlmE (B2JFN9)
- Paraburkholderia phytofirmans (strain DSM 17436 / LMG 22146 / PsJN) (Burkholderia phytofirmans): rlmE (B2SZR9)
- Paraburkholderia xenovorans (strain LB400): rlmE (Q13W47)
- Paracidovorax citrulli (strain AAC00-1) (Acidovorax citrulli): rlmE (A1TQF0)
- Paracoccus denitrificans (strain Pd 1222): rlmE (A1B962)
- Paramagnetospirillum magneticum (strain ATCC 700264 / AMB-1) (Magnetospirillum magneticum): rlmE (Q2W0P2)
- Parvibaculum lavamentivorans (strain DS-1 / DSM 13023 / NCIMB 13966): rlmE (A7HSA5)
- Pasteurella multocida (strain Pm70): rlmE (Q9CNJ3)
- Pectobacterium atrosepticum (strain SCRI 1043 / ATCC BAA-672) (Erwinia carotovora subsp. atroseptica): rlmE (Q6D9B9)
- Pectobacterium carotovorum subsp. carotovorum (strain PC1): rlmE (C6DKI3)
- Pelagibacter ubique (strain HTCC1062): rlmE (Q4FMX1)
- Photobacterium profundum (strain SS9): rlmE (Q6LUJ9)
- Photorhabdus laumondii subsp. laumondii (strain DSM 15139 / CIP 105565 / TT01) (Photorhabdus luminescens subsp. laumondii): rlmE (Q7MYY0)
- Picrophilus torridus (strain ATCC 700027 / DSM 9790 / JCM 10055 / NBRC 100828 / KAW 2/3): rlmE (Q6L1E2)
- Polaromonas naphthalenivorans (strain CJ2): rlmE (A1VQI6)
- Polaromonas sp. (strain JS666 / ATCC BAA-500): rlmE (Q129M4)
- Polynucleobacter asymbioticus (strain DSM 18221 / CIP 109841 / QLW-P1DMWA-1) (Polynucleobacter necessarius subsp. asymbioticus): rlmE (A4SXL6)
- Proteus mirabilis (strain HI4320): rlmE (B4F2B2)
- Pseudoalteromonas atlantica (strain T6c / ATCC BAA-1087): rlmE (Q15VJ6)
- Pseudoalteromonas translucida (strain TAC 125): rlmE (Q3IE64)
- Pseudomonas aeruginosa (strain ATCC 15692 / DSM 22644 / CIP 104116 / JCM 14847 / LMG 12228 / 1C / PRS 101 / PAO1): rlmE (P95454)
- Pseudomonas aeruginosa (strain LESB58): rlmE (B7V1G4)
- Pseudomonas aeruginosa (strain UCBPP-PA14): rlmE (Q02FS0)
- Pseudomonas entomophila (strain DSM 28517 / CCUG 61470 / CECT 7985 / L48): rlmE (Q1IF51)
- Pseudomonas fluorescens (strain ATCC BAA-477 / NRRL B-23932 / Pf-5): rlmE (Q4KIG3)
- Pseudomonas fluorescens (strain Pf0-1): rlmE (Q3KI92)
- Pseudomonas fluorescens (strain SBW25): rlmE (C3K267)
- Pseudomonas paraeruginosa (strain DSM 24068 / PA7) (Pseudomonas aeruginosa (strain PA7)): rlmE (A6VCK9)
- Pseudomonas putida (strain ATCC 47054 / DSM 6125 / CFBP 8728 / NCIMB 11950 / KT2440): rlmE (Q88DV0)
- Pseudomonas putida (strain ATCC 700007 / DSM 6899 / JCM 31910 / BCRC 17059 / LMG 24140 / F1): rlmE (A5W995)
- Pseudomonas putida (strain GB-1): rlmE (B0KHY6)
- Pseudomonas putida (strain W619): rlmE (B1J262)
- Pseudomonas savastanoi pv. phaseolicola (strain 1448A / Race 6) (Pseudomonas syringae pv. phaseolicola (strain 1448A / Race 6)): rlmE (Q48E69)
- Pseudomonas syringae pv. syringae (strain B728a): rlmE (Q4ZNQ4)
- Pseudomonas syringae pv. tomato (strain ATCC BAA-871 / DC3000): rlmE (Q87WP7)
- Psychrobacter arcticus (strain DSM 17307 / VKM B-2377 / 273-4): rlmE (Q4FQX1)
- Psychrobacter cryohalolentis (strain ATCC BAA-1226 / DSM 17306 / VKM B-2378 / K5): rlmE (Q1Q955)
- Psychrobacter sp. (strain PRwf-1): rlmE (A5WCU8)
- Psychromonas ingrahamii (strain DSM 17664 / CCUG 51855 / 37): rlmE (A1ST38)
- Ralstonia nicotianae (strain ATCC BAA-1114 / GMI1000) (Ralstonia solanacearum): rlmE (Q8XZ79)
- Ralstonia pickettii (strain 12J): rlmE (B2UGQ0)
- Rhizobium etli (strain ATCC 51251 / DSM 11541 / JCM 21823 / NBRC 15573 / CFN 42): rlmE (Q2KC36)
- Rhizobium etli (strain CIAT 652): rlmE (B3PQL4)
- Rhizobium johnstonii (strain DSM 114642 / LMG 32736 / 3841) (Rhizobium leguminosarum bv. viciae): rlmE (Q1ML15)
- Rhizobium leguminosarum bv. trifolii (strain WSM2304): rlmE (B5ZR94)
- Rhizobium meliloti (strain 1021) (Ensifer meliloti) (Sinorhizobium meliloti): rlmE (Q92RT9)
- Rhizobium rhizogenes (strain K84 / ATCC BAA-868) (Agrobacterium radiobacter): rlmE (B9J9U0)
- Rhizorhabdus wittichii (strain DSM 6014 / CCUG 31198 / JCM 15750 / NBRC 105917 / EY 4224 / RW1) (Sphingomonas wittichii): rlmE (A5VFI9)
- Rhodopseudomonas palustris (strain ATCC BAA-98 / CGA009): rlmE (Q6N7Q9)
- Rhodopseudomonas palustris (strain BisA53): rlmE (Q07LH9)
- Rhodopseudomonas palustris (strain BisB18): rlmE (Q212R3)
- Rhodopseudomonas palustris (strain BisB5): rlmE (Q138J5)
- Rhodopseudomonas palustris (strain HaA2): rlmE (Q2IV68)
- Rhodopseudomonas palustris (strain TIE-1): rlmE (B3QFD2)
- Rhodospirillum rubrum (strain ATCC 11170 / ATH 1.1.1 / DSM 467 / LMG 4362 / NCIMB 8255 / S1): rlmE (Q2RXU5)
- Rickettsia africae (strain ESF-5): rlmE (C3PMK3)
- Rickettsia akari (strain Hartford): rlmE (A8GMD3)
- Rickettsia bellii (strain OSU 85-389): rlmE (A8GV60)
- Rickettsia bellii (strain RML369-C): rlmE (Q1RHG3)
- Rickettsia canadensis (strain McKiel): rlmE (A8EXN1)
- Rickettsia conorii (strain ATCC VR-613 / Malish 7): rlmE (Q92J64)
- Rickettsia felis (strain ATCC VR-1525 / URRWXCal2) (Rickettsia azadi): rlmE (Q4UKG2)
- Rickettsia peacockii (strain Rustic): rlmE (C4K0Q4)
- Rickettsia prowazekii (strain Madrid E): rlmE (Q9ZE00)
- Rickettsia rickettsii (strain Iowa): rlmE (B0BWD8)
- Rickettsia rickettsii (strain Sheila Smith): rlmE (A8GQZ0)
- Rickettsia typhi (strain ATCC VR-144 / Wilmington): rlmE (Q68XK5)
- Roseobacter denitrificans (strain ATCC 33942 / OCh 114) (Erythrobacter sp. (strain OCh 114)) (Roseobacter denitrificans): rlmE (Q164M8)
- Ruegeria pomeroyi (strain ATCC 700808 / DSM 15171 / DSS-3) (Silicibacter pomeroyi): rlmE (Q5LSB0)
- Ruegeria sp. (strain TM1040) (Silicibacter sp.): rlmE (Q1GHF1)
- Ruthia magnifica subsp. Calyptogena magnifica: rlmE (A1AW32)
- Saccharophagus degradans (strain 2-40 / ATCC 43961 / DSM 17024): rlmE (Q21H48)
- Salmonella agona (strain SL483): rlmE (B5F6U7)
- Salmonella arizonae (strain ATCC BAA-731 / CDC346-86 / RSK2980): rlmE (A9MP28)
- Salmonella choleraesuis (strain SC-B67): rlmE (Q57JH1)
- Salmonella dublin (strain CT_02021853): rlmE (B5FI23)
- Salmonella enteritidis PT4 (strain P125109): rlmE (B5R0H0)
- Salmonella gallinarum (strain 287/91 / NCTC 13346): rlmE (B5REP5)
- Salmonella heidelberg (strain SL476): rlmE (B4TJ16)
- Salmonella newport (strain SL254): rlmE (B4T708)
- Salmonella paratyphi A (strain AKU_12601): rlmE (B5BGK3)
- Salmonella paratyphi A (strain ATCC 9150 / SARB42): rlmE (Q5PLC1)
- Salmonella paratyphi B (strain ATCC BAA-1250 / SPB7): rlmE (A9N744)
- Salmonella paratyphi C (strain RKS4594): rlmE (C0PZ62)
- Salmonella schwarzengrund (strain CVM19633): rlmE (B4TWE7)
- Salmonella typhi: rlmE (Q8Z3H3)
- Salmonella typhimurium (strain LT2 / SGSC1412 / ATCC 700720): rlmE (Q8ZLS7)
- Serratia proteamaculans (strain 568): rlmE (A8G900)
- Shewanella amazonensis (strain ATCC BAA-1098 / SB2B): rlmE (A1S454)
- Shewanella baltica (strain OS155 / ATCC BAA-1091): rlmE (A3D7L4)
- Shewanella baltica (strain OS185): rlmE (A6WRH7)
- Shewanella baltica (strain OS195): rlmE (A9KZX9)
- Shewanella baltica (strain OS223): rlmE (B8E6M4)
- Shewanella denitrificans (strain OS217 / ATCC BAA-1090 / DSM 15013): rlmE (Q12QI9)
- Shewanella frigidimarina (strain NCIMB 400): rlmE (Q086I0)
- Shewanella halifaxensis (strain HAW-EB4): rlmE (B0TQB0)
- Shewanella loihica (strain ATCC BAA-1088 / PV-4): rlmE (A3QGV3)
- Shewanella oneidensis (strain ATCC 700550 / JCM 31522 / CIP 106686 / LMG 19005 / NCIMB 14063 / MR-1): rlmE (Q8EHM3)
- Shewanella pealeana (strain ATCC 700345 / ANG-SQ1): rlmE (A8H748)
- Shewanella piezotolerans (strain WP3 / JCM 13877): rlmE (B8CKG5)
- Shewanella putrefaciens (strain CN-32 / ATCC BAA-453): rlmE (A4Y9C8)
- Shewanella sediminis (strain HAW-EB3): rlmE (A8FYS8)
- Shewanella sp. (strain ANA-3): rlmE (A0KTY8)
- Shewanella sp. (strain MR-4): rlmE (Q0HLG9)
- Shewanella sp. (strain MR-7): rlmE (Q0HXS3)
- Shewanella sp. (strain W3-18-1): rlmE (A1RGW7)
- Shewanella woodyi (strain ATCC 51908 / MS32): rlmE (B1KRR8)
- Shigella boydii serotype 18 (strain CDC 3083-94 / BS512): rlmE (B2U1Z8)
- Shigella boydii serotype 4 (strain Sb227): rlmE (Q31W56)
- Shigella dysenteriae serotype 1 (strain Sd197): rlmE (Q32BF4)
- Shigella flexneri: rlmE (P0C0S0)
- Shigella flexneri serotype 5b (strain 8401): rlmE (Q0T0A5)
- Shigella sonnei (strain Ss046): rlmE (Q3YX62)
- Sinorhizobium fredii (strain NBRC 101917 / NGR234): rlmE (C3MGQ4)
- Sinorhizobium medicae (strain WSM419) (Ensifer medicae): rlmE (A6U6F0)
- Sodalis glossinidius (strain morsitans): rlmE (Q2NW30)
- Sorangium cellulosum (strain So ce56) (Polyangium cellulosum (strain So ce56)): rlmE (A9FQE4)
- Sphingopyxis alaskensis (strain DSM 13593 / LMG 18877 / RB2256) (Sphingomonas alaskensis): rlmE (Q1GPG3)
- Stenotrophomonas maltophilia (strain K279a): rlmE (B2FKA1)
- Stenotrophomonas maltophilia (strain R551-3): rlmE (B4SRA0)
- Stutzerimonas stutzeri (strain A1501) (Pseudomonas stutzeri): rlmE (A4VNP3)
- Syntrophobacter fumaroxidans (strain DSM 10017 / MPOB): rlmE (A0LGZ0)
- Thermoplasma acidophilum (strain ATCC 25905 / DSM 1728 / JCM 9062 / NBRC 15155 / AMRC-C165): rlmE (Q9HIH4)
- Thermoplasma volcanium (strain ATCC 51530 / DSM 4299 / JCM 9571 / NBRC 15438 / GSS1): rlmE (Q97C13)
- Thioalkalivibrio sulfidiphilus (strain HL-EbGR7): rlmE (B8GNX9)
- Thiobacillus denitrificans (strain ATCC 25259 / T1): rlmE (Q3SJR5)
- Tolumonas auensis (strain DSM 9187 / NBRC 110442 / TA 4): rlmE (C4L8Y1)
- Tremblaya princeps: rlmE (Q8KTR0)
- Treponema denticola (strain ATCC 35405 / DSM 14222 / CIP 103919 / JCM 8153 / KCTC 15104): rlmE (Q73L97)
- Treponema pallidum (strain DSM 117211 / Nichols): rlmE (O83687)
- Treponema pallidum subsp. pallidum (strain SS14): rlmE (B2S3S1)
- Variovorax paradoxus (strain S110): rlmE (C5CKU4)
- Verminephrobacter eiseniae (strain EF01-2): rlmE (A1WEE7)
- Vesicomyosocius okutanii subsp. Calyptogena okutanii (strain HA): rlmE (A5CX75)
- Vibrio atlanticus (strain LGP32) (Vibrio splendidus (strain Mel32)): rlmE (B7VJI4)
- Vibrio campbellii (strain ATCC BAA-1116): rlmE (A7MZH4)
- Vibrio cholerae serotype O1 (strain ATCC 39315 / El Tor Inaba N16961): rlmE (Q9KU87)
- Vibrio cholerae serotype O1 (strain ATCC 39541 / Classical Ogawa 395 / O395): rlmE (A5F937)
- Vibrio cholerae serotype O1 (strain M66-2): rlmE (C3LSP1)
- Vibrio parahaemolyticus serotype O3:K6 (strain RIMD 2210633): rlmE (Q87LZ4)
- Vibrio vulnificus (strain CMCP6): rlmE (Q8DBW7)
- Vibrio vulnificus (strain YJ016): rlmE (Q7MI01)
- Wigglesworthia glossinidia brevipalpis: rlmE (Q8D2X0)
- Wolbachia pipientis wMel: rlmE (Q73IS9)
- Wolbachia sp. subsp. Brugia malayi (strain TRS): rlmE (Q5GS59)
- Xanthobacter versatilis: rlmE (A7IDJ5)
- Xanthomonas campestris pv. campestris (strain 8004): rlmE (Q4UTQ4)
- Xanthomonas campestris pv. campestris (strain ATCC 33913 / DSM 3586 / NCPPB 528 / LMG 568 / P 25): rlmE (Q8P9Y1)
- Xanthomonas campestris pv. campestris (strain B100): rlmE (B0RTZ3)
- Xanthomonas citri pv. citri (strain 306): rlmE (Q8PLQ8)
- Xanthomonas euvesicatoria pv. vesicatoria (strain 85-10) (Xanthomonas campestris pv. vesicatoria): rlmE (Q3BUR8)
- Xanthomonas oryzae pv. oryzae (strain KACC10331 / KXO85): rlmE (Q5GYL7)
- Xanthomonas oryzae pv. oryzae (strain MAFF 311018): rlmE (Q2P1M0)
- Xanthomonas oryzae pv. oryzae (strain PXO99A): rlmE (B2SUB8)
- Xylella fastidiosa (strain 9a5c): rlmE (Q9PH52)
- Xylella fastidiosa (strain M12): rlmE (B0U1F2)
- Xylella fastidiosa (strain M23): rlmE (B2I696)
- Xylella fastidiosa (strain Temecula1 / ATCC 700964): rlmE (Q87F66)
- Yersinia enterocolitica serotype O:8 / biotype 1B (strain NCTC 13174 / 8081): rlmE (A1JIW2)
- Yersinia pestis: rlmE (Q8ZBB5)
- Yersinia pestis (strain Pestoides F): rlmE (A4TRJ0)
- Yersinia pestis bv. Antiqua (strain Antiqua): rlmE (Q1CC00)
- Yersinia pestis bv. Antiqua (strain Nepal516): rlmE (Q1CEK6)
- Yersinia pseudotuberculosis serotype I (strain IP32953): rlmE (Q66F67)
- Yersinia pseudotuberculosis serotype IB (strain PB1/+): rlmE (B2K2P8)
- Yersinia pseudotuberculosis serotype O:1b (strain IP 31758): rlmE (A7FMS9)
- Yersinia pseudotuberculosis serotype O:3 (strain YPIII): rlmE (B1JMH7)
- Zymomonas mobilis subsp. mobilis (strain ATCC 31821 / ZM4 / CP4): rlmE (Q5NQH8)
